Regulon: YwzG regulon
Species: Lactobacillus reuteri JCM 1112
Database: RegPrecise 3
Biological process: Transport
Regulator family: PadR
Regulator locus tag: LAR_0307
Regulog: YwzG - Lactobacillaceae
Regulator type: Transcription factor
Regulation mode: repressor
Size: 3 genes in 1 operons
Method: comparative genomics reconstruction; positions are relative to the first gene's start codon

Regulated operons:
- ywzG-lp_3217-lp_3218. Site: ATATTATATGACATATAATAT at -44 (score 7.2). Genes: ywzG (LAR_0307): Predicted transcriptional regulator, PadR family; lp_3217 (LAR_0308): Predicted integral membrane protein; lp_3218 (LAR_0309): Conserved hypothetical protein.
